Pathway: proteasomal Pup-dependent pathway
Organism: Mycobacterium sp. (strain KMS)

Class: Protein degradation

Member: Proteasome-associated ATPase, gene mpa (Mkms_3194), UniProt A1UHT0
  Function: ATPase which is responsible for recognizing, binding, unfolding and translocation of pupylated proteins into the bacterial 20S proteasome core particle. May be essential for opening the gate of the 20S proteasome via an interaction with its C-terminus, thereby allowing substrate entry and access to the site of proteolysis. Thus, the C-termini of the proteasomal ATPase may function like a 'key in a lock' to induce gate opening and therefore regulate proteolysis.
  Evidence for the pathway: by sequence model
Member: Pup--protein ligase, gene pafA (Mkms_2512), UniProt A1UFV1, EC 6.3.1.19
  ATP + [prokaryotic ubiquitin-like protein]-L-glutamate + [protein]-L-lysine = ADP + phosphate + N(6)-([prokaryotic ubiquitin-like protein]-gamma-L-glutamyl)-[protein]-L-lysine.
  Evidence for the pathway: by sequence model
Member: Proteasome subunit alpha, gene prcA (Mkms_3190), UniProt A1UHS6
  Regulation: The formation of the proteasomal ATPase ARC-20S proteasome complex, likely via the docking of the C-termini of ARC into the intersubunit pockets in the alpha-rings, may trigger opening of the gate for substrate entry. Interconversion between the open-gate and close-gate conformations leads to a dynamic regulation of the 20S proteasome proteolysis activity.
  Location: Cytoplasm
  Function: Component of the proteasome core, a large protease complex with broad specificity involved in protein degradation.
  Evidence for the pathway: by sequence model
Member: Proteasome subunit beta, gene prcB (Mkms_3191), UniProt A1UHS7, EC 3.4.25.1
  Cleavage of peptide bonds with very broad specificity.
  Regulation: The formation of the proteasomal ATPase ARC-20S proteasome complex, likely via the docking of the C-termini of ARC into the intersubunit pockets in the alpha-rings, may trigger opening of the gate for substrate entry. Interconversion between the open-gate and close-gate conformations leads to a dynamic regulation of the 20S proteasome proteolysis activity.
  Location: Cytoplasm
  Evidence for the pathway: by sequence model
Member: Prokaryotic ubiquitin-like protein Pup, gene pup (Mkms_3192), UniProt A1UHS8
  Function: Protein modifier that is covalently attached to lysine residues of substrate proteins, thereby targeting them for proteasomal degradation. The tagging system is termed pupylation.
  Evidence for the pathway: by sequence model
